all-trans-18-hydroxyretinoate (Homo sapiens): relations recorded in Recon X
The pairs below are inferred automatically from reactions and complexes. Any citations are for those, not for the pair itself.

all-trans-18-hydroxyretinoate is produced from all-trans-retinoate [PMID 10823918, 12091498].